UDP-D-apiose biosynthesis (from UDP-D-glucuronate)

Source: MetaCyc pathway diagram

Processes:
1. UDP-α-D-glucuronate + H+ => UDP-D-apiose + CO2
   catalysed by: UDP-D-xylose synthase / UDP-D-apiose synthase (inhibited by UDP-α-D-xylose, UTP, NADH, UDP-α-D-glucose, 2-mercaptoethanol, UDP); UDP-D-apiose synthase / UDP-D-xylose synthase (needs or is activated by NAD+) (inhibited by ammonium chloride, UDP-α-D-galacturonate, Mg2+, UDP, NADH, potassium chloride, UDP-α-D-xylose, ammonium sulfate)

Identifier: PWY-5113
